Leucovorin
Mus musculus, Comparative Toxicogenomics Database, MeSH D002955

Leucovorin results in increased expression of mRNA:
- Edn1, Hand2 (PMID 16925845)

Leucovorin results in increased expression of protein:
- Edn1, Hand2 (PMID 16925845)

Interactions in context:
- Leucovorin promotes the reaction [Fluorouracil results in decreased expression of TYMS] (PMID 9050858)

Effects on cell and tissue processes:
- Leucovorin results in decreased DNA methylation, in Embryo, Mammalian (PMID 12163711)
